Regulon: Fnr regulon
Organism: Escherichia coli str. K-12 substr. MG1655
Source: RegPrecise 3
Regulator type: Transcription factor
Regulation mode: activator (repressor)
Size: 216 genes in 82 operons
Method: comparative genomics reconstruction; positions are relative to the first gene's start codon
Biological process: Energy metabolism; Anaerobic metabolism
Effector: Oxygen
Regulator family: CRP
Regulator locus tag: b1334
Regulog: Fnr - Enterobacteriales

Regulated operons:
- cydA-cydB. Sites: TTGATATTTATCAA at -348 (score 5.1); TTGTTCTCGATCAA at -296 (score 4.6). Genes: cydA (b0733): Cytochrome d ubiquinol oxidase subunit I (EC 1.10.3.-); cydB (b0734): Cytochrome d ubiquinol oxidase subunit II (EC 1.10.3.-).
- citA-citB. Site: TTGATTTATTTCAC at -213 (score 4.1). Genes: citA (b0619): Anaerobic citrate fermentation two-component regulatory system sensor kinase CitA (EC 2.7.3.-); citB (b0620): Anaerobic citrate fermentation two-component regulatory system, response regulator CitB, OmpR family.
- ybiY-ybiW. Site: TTGACGCACATCAA at -67 (score 4.4). Genes: ybiY (b0824): Pyruvate formate-lyase activating enzyme (EC 1.97.1.4); ybiW (b0823): Pyruvate formate-lyase (EC 2.3.1.54).
- hmp. Site: TTGAGATACATCAA at -40 (score 4.8). Genes: hmp (b2552): Nitric oxide dioxygenase (EC 1.14.12.17).
- nrfA-nrfB-nrfC-nrfD-nrfE-nrfF-nrfG. Site: TTGATTAAAGACAA at -141 (score 4.7). Genes: nrfA (b4070): Nitrite reductase, cytochrome c(552); nrfB (b4071): Cytochrome c-type protein NrfB precursor; nrfC (b4072): Nitrite reductase, Fe-S center subunit; nrfD (b4073): Nitrite reductase, NrfD component; nrfE (b4074): Nitrite reductase, cytochrome c-type heme lyase subunit nrfE; nrfF (b4075): Nitrite reductase, cytochrome c-type heme lyase subunit nrfF; nrfG (b4076): Nitrite reductase, cytochrome c-type heme lyase subunit nrfG.
- purM-purN. Site: TTGACTTTAGTCAA at -243 (score 4.6). Genes: purM (b2499): Phosphoribosylformylglycinamidine cyclo-ligase (EC 6.3.3.1); purN (b2500): Phosphoribosylglycinamide formyltransferase (EC 2.1.2.2).
- yhjA. Site: TTGATTCCTATCAA at -121 (score 4.7). Genes: yhjA (b3518): Cytochrome c551 peroxidase (EC 1.11.1.5).
- atpI-atpB-atpE-atpF-atpH-atpA-atpG-atpD-atpC. Site: TTGTTTGAAATCAC at -123 (score 4.2). Genes: atpI (b3739): ATP synthase protein I; atpB (b3738): ATP synthase A chain (EC 3.6.3.14); atpE (b3737): ATP synthase C chain (EC 3.6.3.14); atpF (b3736): ATP synthase B chain (EC 3.6.3.14); atpH (b3735): ATP synthase delta chain (EC 3.6.3.14); atpA (b3734): ATP synthase alpha chain (EC 3.6.3.14); atpG (b3733): ATP synthase gamma chain (EC 3.6.3.14); atpD (b3732): ATP synthase beta chain (EC 3.6.3.14); atpC (b3731): ATP synthase epsilon chain (EC 3.6.3.14).
- sdhC-sdhD-sdhA-sdhB. Site: ATGTGAAAAAACAA at 10 (score 3.6). Genes: sdhC (b0721): Succinate dehydrogenase cytochrome b-556 subunit; sdhD (b0722): Succinate dehydrogenase hydrophobic membrane anchor protein; sdhA (b0723): Succinate dehydrogenase flavoprotein subunit (EC 1.3.99.1); sdhB (b0724): Succinate dehydrogenase iron-sulfur protein (EC 1.3.99.1).
- narK. Sites: ATGATAAATATCAA at -111 (score 4.7); TTGATTTACATCAA at -73 (score 5.4). Genes: narK (b1223): Nitrate/nitrite antiporter.
- pdhR. Site: ATGATTTCAATCAA at -115 (score 4.8). Genes: pdhR (b0113): Pyruvate dehydrogenase complex transcriptional regulator PdhR, GntR family.
- aceE-aceF-lpdA. Site: ATGTTGTAAATCAA at -131 (score 4.6). Genes: aceE (b0114): Pyruvate dehydrogenase E1 component (EC 1.2.4.1); aceF (b0115): Dihydrolipoamide acetyltransferase component of pyruvate dehydrogenase complex (EC 2.3.1.12); lpdA (b0116): Dihydrolipoamide dehydrogenase of pyruvate dehydrogenase complex (EC 1.8.1.4).
- citC-citD-citE-citF-citX-citG. Site: GTGAAATAAATCAA at -179 (score 4.1). Genes: citC (b0618): [Citrate [pro-3S]-lyase] ligase (EC 6.2.1.22); citD (b0617): Citrate lyase gamma chain, acyl carrier protein (EC 4.1.3.6); citE (b0616): Citrate lyase beta chain (EC 4.1.3.6); citF (b0615): Citrate lyase alpha chain (EC 4.1.3.6); citX (b0614): Apo-citrate lyase phosphoribosyl-dephospho-CoA transferase (EC 2.7.7.61); citG (b0613): 2-(5-triphosphoribosyl)-3-dephosphocoenzyme-A synthase (EC 2.7.8.25).
- upp-uraA2. Site: TTGACTAAAGTCAA at -95 (score 4.6). Genes: upp (b2498): Uracil phosphoribosyltransferase (EC 2.4.2.9); uraA2 (b2497): Uracil permease.
- nirB-nirD-nirC-cysG. Site: TTGATTTACATCAA at -72 (score 5.4). Genes: nirB (b3365): Nitrite reductase, large subunit (EC 1.7.1.4); nirD (b3366): Nitrite reductase, small subunit (EC 1.7.1.4); nirC (b3367): Nitrite transporter; cysG (b3368): Siroheme synthase / Precorrin-2 oxidase (EC 1.3.1.76) / Sirohydrochlorin ferrochelatase (EC 4.99.1.4) / Uroporphyrinogen-III methyltransferase (EC 2.1.1.107).
- pfkA. Site: CTGACCTGAATCAA at -125 (score 4). Genes: pfkA (b3916): 6-phosphofructokinase (EC 2.7.1.11).
- yfgF. Site: TTGATATATATCAA at -141 (score 5.4). Genes: yfgF (b2503): Predicted cytochrome C-type biogenesis protein.
- glpA-glpB-glpC. Site: ATGCGCGAAATCAA at -71 (score 3.6). Genes: glpA (b2241): Anaerobic glycerol-3-phosphate dehydrogenase subunit A (EC 1.1.5.3); glpB (b2242): Anaerobic glycerol-3-phosphate dehydrogenase subunit B (EC 1.1.5.3); glpC (b2243): Anaerobic glycerol-3-phosphate dehydrogenase subunit C (EC 1.1.5.3).
- ybhK. Site: TTGATATACATCAT at -147 (score 4.8). Genes: ybhK (b0780): Predicted transferase, NAD(P)-binding.
- ndh. Site: TTGATTAACATCAA at -150 (score 5.2). Genes: ndh (b1109): NADH dehydrogenase (EC 1.6.99.3).
- dcuA. Site: TTGTTAAAAAACAA at -25 (score 4.5). Genes: dcuA (b4138): C4-dicarboxylate transporter DcuA.
- yecR. Site: GTGATACAAATCAC at -179 (score 3.7). Genes: yecR (b1904): putative outer membrane lipoprotein.
- hlyE. Sites: TTGATATTTATCAT at -140 (score 4.6); TTAATAGAAATAAA at -125 (score 3.7). Genes: hlyE (b1182): hemolysin E.
- elbA. Site: TTGTTTAACATCCA at -164 (score 3.9). Genes: elbA (b1160): Enhancing lycopene biosynthesis protein 1.
- puuA. Site: TTAACATTTGACAA at -101 (score 3.3). Genes: puuA (b1297): Gamma-glutamyl-putrescine synthetase (EC 6.3.1.11).
- malP-malQ. Sites: ATGATCTTAATAAA at -340 (score 4); ATGAGGAAGGTCAA at -75 (score 3.7). Genes: malP (b3417): Maltodextrin phosphorylase (EC 2.4.1.1); malQ (b3416): 4-alpha-glucanotransferase (amylomaltase) (EC 2.4.1.25).
- yeiL. Site: TTGAATCTTAACAA at -100 (score 3.8). Genes: yeiL (b2163): Predicted N-ribosylNicotinamide CRP-like regulator.
- moeA-moeB. Site: TTGATGTCGCTCGA at 18 (score 3.7). Genes: moeA (b0827): Molybdopterin biosynthesis protein MoeA; moeB (b0826): Molybdopterin biosynthesis protein MoeB.
- ackA. Site: ATGATGTTAATCAT at -92 (score 4.1). Genes: ackA (b2296): Acetate kinase (EC 2.7.2.1).
- narG-narH-narJ-narI. Site: TTGATCGTTATCAA at -105 (score 4.7). Genes: narG (b1224): Respiratory nitrate reductase alpha chain (EC 1.7.99.4); narH (b1225): Respiratory nitrate reductase beta chain (EC 1.7.99.4); narJ (b1226): Respiratory nitrate reductase delta chain (EC 1.7.99.4); narI (b1227): Respiratory nitrate reductase gamma chain (EC 1.7.99.4).
- hcp-hcr. Site: TTGCGCTAAATCAA at -110 (score 4.4). Genes: hcp (b0873): Hydroxylamine reductase (EC 1.7.-.-); hcr (b0872): NADH oxidoreductase hcr (EC 1.-.-.-).
- caiF. Site: TTGCTTCAAAACGA at -53 (score 3.7). Genes: caiF (b0034): Transcriptional activatory protein CaiF.
- narX-narL. Sites: TTGATGTAAATCAA at -279 (score 5.4); TTGATATTTATCAT at -241 (score 4.6). Genes: narX (b1222): Nitrate/nitrite sensor protein NarX (EC 2.7.3.-); narL (b1221): Nitrate/nitrite response regulator protein NarL, LuxR family.
- dcuC. Site: TTGATTTTAATCAG at -103 (score 4.7). Genes: dcuC (b0621): C4-dicarboxylate transporter DcuC (TC 2.A.61.1.1).
- nikA-nikB-nikC-nikD-nikE-nikR. Site: TTGATCCAGAACAG at -86 (score 4). Genes: nikA (b3476): Nickel ABC transporter, periplasmic nickel-binding protein NikA (TC 3.A.1.5.3); nikB (b3477): Nickel transport system permease protein NikB (TC 3.A.1.5.3); nikC (b3478): Nickel transport system permease protein NikC (TC 3.A.1.5.3); nikD (b3479): Nickel transport ATP-binding protein NikD (TC 3.A.1.5.3); nikE (b3480): Nickel transport ATP-binding protein NikE (TC 3.A.1.5.3); nikR (b3481): Nickel responsive regulator NikR.
- yhcC. Site: TTGATCCAGGTCAT at -75 (score 4). Genes: yhcC (b3211): COG1242: Predicted Fe-S oxidoreductase.
- dmsA-dmsB-dmsC. Site: TTGATACCGAACAA at -184 (score 4.3). Genes: dmsA (b0894): Anaerobic dimethyl sulfoxide reductase chain A (EC 1.8.99.-); dmsB (b0895): Anaerobic dimethyl sulfoxide reductase chain B (EC 1.8.99.-); dmsC (b0896): Anaerobic dimethyl sulfoxide reductase chain C (EC 1.8.99.-).
- focA-pflB. Site: ATGATCTATATCAA at -74 (score 4.9). Genes: focA (b0904): Formate efflux transporter (TC 2.A.44 family); pflB (b0903): Pyruvate formate-lyase (EC 2.3.1.54).
- ydeJ. Sites: TTGTTATAAGGCAT at -195 (score 3.5); TTAATAGAGATAAA at 7 (score 3.5). Genes: ydeJ (b1537): Competence/damage-inducible protein CinA.
- caiT-caiA-caiB-caiC-caiD-caiE. Site: TTAATCAAAATTAA at -203 (score 3.7). Genes: caiT (b0040): L-carnitine/gamma-butyrobetaine antiporter; caiA (b0039): Crotonobetainyl-CoA dehydrogenase (EC 1.3.99.-); caiB (b0038): Crotonobetainyl-CoA:carnitine CoA-transferase (EC 2.8.3.-); caiC (b0037): Crotonobetaine carnitine-CoA ligase (EC 6.3.2.-); caiD (b0036): Carnitine racemase (EC 5.-.-.-) / Carnitinyl-CoA dehydratase (EC 4.2.1.-); caiE (b0035): possible synthesis of cofactor for carnitine racemase and dehydratase.
- moaA-moaB-moaC-moaD-moaE. Site: ATGATGTATATCAA at -263 (score 4.9). Genes: moaA (b0781): Molybdenum cofactor biosynthesis protein MoaA; moaB (b0782): Molybdenum cofactor biosynthesis protein MoaB; moaC (b0783): Molybdenum cofactor biosynthesis protein MoaC; moaD (b0784): Molybdenum cofactor biosynthesis protein MoaD; moaE (b0785): Molybdenum cofactor biosynthesis protein MoaE.
- fdnG-fdnH-fdnI. Site: TTGAGGTAGGTCAA at -133 (score 4.4). Genes: fdnG (b1474): Formate dehydrogenase N alpha subunit (EC 1.2.1.2) @ selenocysteine-containing; fdnH (b1475): Formate dehydrogenase O beta subunit (EC 1.2.1.2); fdnI (b1476): Formate dehydrogenase N gamma subunit (EC 1.2.1.2).
- aldA. Site: TTGATGTTAATTAA at -59 (score 4.3). Genes: aldA (b1415): Aldehyde dehydrogenase A (EC 1.2.1.22) / Glycolaldehyde dehydrogenase (EC 1.2.1.21).
- nuoA-nuoB-nuoD-nuoE-nuoF-nuoG-nuoH-nuoI-nuoJ-nuoK-nuoL-nuoM-nuoN. Site: ATGATGTTAAAAAA at -433 (score 3.7). Genes: nuoA (b2288): NADH ubiquinone oxidoreductase chain A (EC 1.6.5.3); nuoB (b2287): NADH-ubiquinone oxidoreductase chain B (EC 1.6.5.3); nuoD (b2286): NADH-ubiquinone oxidoreductase chains C and D (EC 1.6.5.3); nuoE (b2285): NADH-ubiquinone oxidoreductase chain E (EC 1.6.5.3); nuoF (b2284): NADH-ubiquinone oxidoreductase chain F (EC 1.6.5.3); nuoG (b2283): NADH-ubiquinone oxidoreductase chain G (EC 1.6.5.3); nuoH (b2282): NADH-ubiquinone oxidoreductase chain H (EC 1.6.5.3); nuoI (b2281): NADH-ubiquinone oxidoreductase chain I (EC 1.6.5.3); nuoJ (b2280): NADH-ubiquinone oxidoreductase chain J (EC 1.6.5.3); nuoK (b2279): NADH-ubiquinone oxidoreductase chain K (EC 1.6.5.3); nuoL (b2278): NADH-ubiquinone oxidoreductase chain L (EC 1.6.5.3); nuoM (b2277): NADH-ubiquinone oxidoreductase chain M (EC 1.6.5.3); nuoN (b2276): NADH-ubiquinone oxidoreductase chain N (EC 1.6.5.3).
- acnA. Site: TTGCTTTGCCACAA at -133 (score 3.7). Genes: acnA (b1276): Aconitate hydratase (EC 4.2.1.3); 2-methylisocitrate dehydratase (EC 4.2.1.99).
- pitA. Site: TTGAGTGAAATCCA at -116 (score 3.8). Genes: pitA (b3493): Phosphate transporter, low-affinity.
- uxaC-uxaA. Site: TTGATCTAACTCAC at -106 (score 4.2). Genes: uxaC (b3092): Uronate isomerase (EC 5.3.1.12); uxaA (b3091): Altronate hydrolase (EC 4.2.1.7).
- aer. Site: GCGATCTAAATCAA at -100 (score 4.2). Genes: aer (b3072): Aerotaxis sensor receptor.
- ansB. Site: TTGTTTAACGTCAA at -71 (score 4.5). Genes: ansB (b2957): L-asparaginase (EC 3.5.1.1).
- gltB-gltD. Site: TTGACCTGTATCAG at -156 (score 3.9). Genes: gltB (b3212): Glutamate synthase [NADPH] large chain (EC 1.4.1.13); gltD (b3213): Glutamate synthase [NADPH] small chain (EC 1.4.1.13).
- nrdD-nrdG. Site: TTGAGCTACATCAA at -249 (score 4.8). Genes: nrdD (b4238): Ribonucleotide reductase of class III (anaerobic), large subunit (EC 1.17.4.2); nrdG (b4237): Ribonucleotide reductase of class III (anaerobic), activating protein (EC 1.97.1.4).
- hyfA-hyfB-hycD-hyfD-hyfE-hyfF-hyfG-hyfH-hyfI-hyfJ-hyfR-focB. Site: ATGTTTCATATCAT at -29 (score 3.8). Genes: hyfA (b2481): Hydrogenase-4 component A (EC 1.-.-.-); hyfB (b2482): Hydrogenase-4 component B (EC 1.-.-.-) / Formate hydrogenlyase subunit 3; hycD (b2483): Hydrogenase-4 component C (EC 1.-.-.-); hyfD (b2484): Hydrogenase-4 component D (EC 1.-.-.-); hyfE (b2485): Hydrogenase-4 component E (EC 1.-.-.-); hyfF (b2486): Hydrogenase-4 component F (EC 1.-.-.-); hyfG (b2487): Hydrogenase-4 component G (EC 1.-.-.-); hyfH (b2488): Hydrogenase-4 component H (EC 1.-.-.-); hyfI (b2489): Hydrogenase-4 component I (EC 1.-.-.-); hyfJ (b2490): Hydrogenase-4 component J (EC 1.-.-.-); hyfR (b2491): Formate hydrogenlyase transcriptional activator; focB (b2492): Formate efflux transporter (TC 2.A.44 family).
- dcuB-fumB. Site: CCGATAAATATCAA at -283 (score 4). Genes: dcuB (b4123): C4-dicarboxylate transporter DcuB; fumB (b4122): Fumarate hydratase class I, anaerobic (EC 4.2.1.2).
- katG. Sites: TTAATTAAGATCAA at -141 (score 4.4); TTGATCTACATCTC at -126 (score 3.8). Genes: katG (b3942): Catalase (EC 1.11.1.6) / Peroxidase (EC 1.11.1.7).
- pstS-pstC-pstA-pstB-phoU. Site: CTTATTTAAATCAG at -138 (score 3.8). Genes: pstS (b3728): Phosphate ABC transporter, periplasmic phosphate-binding protein PstS (TC 3.A.1.7.1); pstC (b3727): Phosphate transport system permease protein PstC (TC 3.A.1.7.1); pstA (b3726): Phosphate transport system permease protein PstA (TC 3.A.1.7.1); pstB (b3725): Phosphate transport ATP-binding protein PstB (TC 3.A.1.7.1); phoU (b3724): Phosphate transport system regulatory protein PhoU.
- ydhY-ydhV-ydhW-ydhX-ydhU-ydhT. Sites: TTGATAACGATCAA at -214 (score 4.7); ATGCTTAATATCAG at -60 (score 3.7). Genes: ydhY (b1674): Predicted oxidoreductase, Fe-S subunit; ydhV (b1673): Predicted oxidoreductase subunit; ydhW (b1672): Predicted oxidoreductase subunit; ydhX (b1671): Predicted oxidoreductase, Fe-S subunit; ydhU (b1670): Predicted oxidoreductase subunit; ydhT (b1669): Predicted oxidoreductase subunit.
- icdA. Site: TTGCTCTAAAGCAT at -89 (score 3.6). Genes: icdA (b1136): Isocitrate dehydrogenase (EC 1.1.1.42).
- gltA. Site: TTATTCGTCATCAA at -173 (score 3.6). Genes: gltA (b0720): Citrate synthase (EC 2.3.3.1).
- ompW. Sites: TTGATTTAAATCAC at -162 (score 4.8); TTAATCCAGATCAA at -117 (score 4.1). Genes: ompW (b1256): outer membrane protein W; colicin S4 receptor; putative transporter.
- adhE. Site: TTGATTTGGATCAC at -237 (score 4.3). Genes: adhE (b1241): Alcohol dehydrogenase (EC 1.1.1.1); Acetaldehyde dehydrogenase (EC 1.2.1.10).
- dcuS. Site: TTGAGATTAAATAA at -311 (score 3.6). Genes: dcuS (b4125): Fumarate respiration sensor kinase protein DcuS.
- ybdN. Sites: TTGCTGACAATCAT at -359 (score 3.7); TTGATATATAACTA at -150 (score 4.2). Genes: ybdN (b0602): Predicted sulfotransferase.
- ycaC. Sites: TTGAACTAACACAA at -146 (score 3.9); TTGATAAAAATGAT at 22 (score 3.8). Genes: ycaC (b0897): Nicotinamidase family protein YcaC.
- ssuE-ssuA-ssuD-ssuC-ssuB. Site: GCCATTTAAATCAA at -278 (score 3.6). Genes: ssuE (b0937): FMN reductase (EC 1.5.1.29); ssuA (b0936): Sulfonate ABC transporter, periplasmic sulfonate-binding protein ssuA / Alkanesulfonates-binding protein; ssuD (b0935): Alkanesulfonate monooxygenase (EC 1.14.14.5); ssuC (b0934): Alkanesulfonates transport system permease protein; ssuB (b0933): Alkanesulfonates ABC transporter ATP-binding protein / Sulfonate ABC transporter, ATP-binding subunit SsuB.
- napF-napD-napA-napG-napH-napB-napC-ccmA-ccmB-ccmC-ccmD-ccmE-ccmF-ccmG-ccmH. Site: TTGGTCGCTCTCAA at -46 (score 3.2). Genes: napF (b2208): Ferredoxin-type protein NapF (periplasmic nitrate reductase); napD (b2207): Periplasmic nitrate reductase component NapD; napA (b2206): Periplasmic nitrate reductase precursor (EC 1.7.99.4); napG (b2205): Ferredoxin-type protein NapG (periplasmic nitrate reductase); napH (b2204): Polyferredoxin NapH (periplasmic nitrate reductase); napB (b2203): Nitrate reductase cytochrome c550-type subunit; napC (b2202): Cytochrome c-type protein NapC; ccmA (b2201): ABC transporter involved in cytochrome c biogenesis, ATPase component CcmA; ccmB (b2200): ABC transporter involved in cytochrome c biogenesis, CcmB subunit; ccmC (b2199): Cytochrome c-type biogenesis protein CcmC, putative heme lyase for CcmE; ccmD (b2198): Cytochrome c-type biogenesis protein CcmD, interacts with CcmCE; ccmE (b2197): Cytochrome c-type biogenesis protein CcmE, heme chaperone; ccmF (b2196): Cytochrome c heme lyase subunit CcmF; ccmG (b2195): Cytochrome c-type biogenesis protein CcmG/DsbE, thiol:disulfide oxidoreductase; ccmH (b2194): Cytochrome c heme lyase subunit CcmL / Cytochrome c heme lyase subunit CcmH.
- cyoA-cyoB-cyoC-cyoD-cyoE. Site: TTGTTTTATTTCAC at -241 (score 3.7). Genes: cyoA (b0432): Cytochrome O ubiquinol oxidase subunit II (EC 1.10.3.-); cyoB (b0431): Cytochrome O ubiquinol oxidase subunit I (EC 1.10.3.-); cyoC (b0430): Cytochrome O ubiquinol oxidase subunit III (EC 1.10.3.-); cyoD (b0429): Cytochrome O ubiquinol oxidase subunit IV (EC 1.10.3.-); cyoE (b0428): Heme O synthase, protoheme IX farnesyltransferase (EC 2.5.1.-) COX10-CtaB.
- yjiH-yjiG-iadA-yjiE. Site: TTGTTATGACACAA at -5 (score 3.9). Genes: yjiH (b4330): putative inner membrane protein; yjiG (b4329): Putative membrane protein; iadA (b4328): Isoaspartyl dipeptidase (EC 3.4.19.5) @ Asp-X dipeptidase; yjiE (b4327): putative transcriptional regulator, LysR family.
- pepT. Site: TTTATATTCATTAA at -121 (score 3.7). Genes: pepT (b1127): Tripeptide aminopeptidase (EC 3.4.11.4).
- ung. Sites: TTGATTTAAATCAA at -197 (score 5.6); TTGTTTTACATCAA at -144 (score 5.1). Genes: ung (b2580): Uracil-DNA glycosylase (EC 3.2.2.27).
- gnd. Site: ATGGCTTCGATCAA at -375 (score 3.4). Genes: gnd (b2029): 6-phosphogluconate dehydrogenase, decarboxylating (EC 1.1.1.44).
- ubiC-ubiA. Site: TTGCTTTACATCTC at -70 (score 3.4). Genes: ubiC (b4039): Chorismate--pyruvate lyase (EC 4.1.3.40); ubiA (b4040): 4-hydroxybenzoate polyprenyltransferase (EC 2.5.1.-).
- gdhA. Site: TTGATCCTGATAAA at -397 (score 3.9). Genes: gdhA (b1761): NADP-specific glutamate dehydrogenase (EC 1.4.1.4).
- soxS. Site: TCGCTTTACCTCAA at -82 (score 3.8). Genes: soxS (b4062): AraC-family transcriptional regulator.
- soxR. Site: TTGAGGTAAAGCGA at -17 (score 3.4). Genes: soxR (b4063): redox-sensitive transcriptional activator (MerR-family transcriptional regulator).
- dcuA. Site: TTGTTAAAAAACAA at -25 (score 4.5). Genes: dcuA (b4138): Anaerobic C4-dicarboxylate transporter.
- tdcA-tdcB-tdcC-tdcD-tdcE-yhaR-tdcG. Site: TTGACAAAAATCAG at -183 (score 4.2). Genes: tdcA (b3118): Threonine catabolism transcriptional regulator TdcA, LysR family; tdcB (b3117): Threonine dehydratase, catabolic (EC 4.3.1.19); tdcC (b3116): L-threonine transporter, anaerobically inducible; tdcD (b3115): Propionate kinase (EC 2.7.2.15) / Acetate kinase (EC 2.7.2.1); tdcE (b3114): 2-ketobutyrate formate-lyase (EC 2.3.1.-) / Pyruvate formate-lyase (EC 2.3.1.54); yhaR (b3113): Hypothetical protein TdcF in cluster with anaerobic degradation of L-threonine to propionate; tdcG (b4471): Predicted L-serine dehydratase (EC 4.3.1.17) TdcG.
- feoA-feoB-feoC. Site: TTGAGCCACATCAA at -203 (score 4.4). Genes: feoA (b3408): Ferrous iron transport protein A; feoB (b3409): Ferrous iron transport protein B; feoC (b3410): Ferrous iron-sensisng transcriptional regulator FeoC, FeoC family.
- yfiD. Sites: TTGATGTAAAACAA at -174 (score 5.1); TTGATTTAAATCAA at -121 (score 5.6). Genes: yfiD (b2579): Stress-induced alternate pyruvate formate-lyase subunit.
- ynfE-ynfF-ynfG-ynfH-ynfI. Site: TTGATATGGATTAA at -113 (score 4.1). Genes: ynfE (b1587): Anaerobic dimethyl sulfoxide reductase chain A (EC 1.8.99.-); ynfF (b1588): Anaerobic dimethyl sulfoxide reductase chain A (EC 1.8.99.-); ynfG (b1589): Anaerobic dimethyl sulfoxide reductase chain B (EC 1.8.99.-); ynfH (b1590): Anaerobic dimethyl sulfoxide reductase chain C (EC 1.8.99.-); ynfI (b1591): Putative oxidoreductase component of anaerobic dehydrogenases; Functional role page for Chaperone protein TorD.
- fnr. Site: TTGACAAATATCAA at -33 (score 4.7). Genes: fnr (b1334): Fumarate and nitrate reduction regulatory protein.
- yjiD. Sites: ATGATTTTTATCAA at -216 (score 4.8); TTGCTAAACGTCAG at -25 (score 3.7). Genes: yjiD (b4326): YjiD protein.
- arcA. Site: TTGATATATGTCAA at -291 (score 5.1). Genes: arcA (b4401): Aerobic respiration control protein arcA.
